Events in order:
1. Molecular initiating event: Activation, AhR [molecular level]
2. Key event: Altered gene expression, TGF-β dependent fibrosis pathway [molecular level]
3. Key event: Epithelial Mesenchymal Transition [cellular level]
4. Key event: Increase, Extracellular matrix deposition [tissue level]
5. Key event: Lung fibrosis [organ level]

Name: Aryl hydrocarbon receptor activation leading to lung fibrosis through TGF-β dependent fibrosis toxicity pathway
Adverse outcome pathway 414, AOP-Wiki. Short name: AHR activation leading to lung fibrosis via TGF-β dependent fibrosis tox path

Evidence for chemical initiation (Activation, AhR):
The AHR can be activated by several structurally diverse chemicals, but binds preferentially to planar halogenated aromatic hydrocarbons and polycyclic aromatic hydrocarbons. Dioxin-like compounds (DLCs), which include polychlorinated dibenzo-p-dioxins (PCDDs), polychlorinated dibenzofurans (PCDFs) and certain polychlorinated biphenyls (PCBs), are among the most potent AHR ligands[38]. Only a subset of PCDD, PCDF and PCB congeners has been shown to bind to the AHR and cause toxic effects to those elicited by TCDD. Until recently, TCDD was considered to be the most potent DLC in birds[39]; however, recent reports indicate that 2,3,4,7,8-pentachlorodibenzofuran (PeCDF) is more potent than TCDD in some species of birds.[40][13][41][21][42][43] When screened for their ability to induce aryl hydrocarbon hydroxylase (AHH) activity, dioxins with chlorine atoms at a minimum of three out of the four lateral ring positions, and with at least one non-chlorinated ring position are the most active[44]. Of the dioxin-like PCBs, non-ortho congeners are the most toxicologically active, while mono-ortho PCBs are generally less potent[45][9]. Chlorine substitution at ortho positions increases the energetic costs of assuming the coplanar conformation required for binding to the AHR [45]. Thus, a smaller proportion of mono-ortho PCB molecules are able to bind to the AHR and elicit toxic effects, resulting in reduced potency of these congeners. Other PCB congeners, such as di-ortho substituted PCBs, are very weak AHR agonists and do not likely contribute to dioxin-like effects [9].
- Contrary to studies of birds and mammals, even the most potent mono-ortho PCBs bind to AhRs of fishes with very low affinity, if at all (Abnet et al 1999; Doering et al 2014; 2015; Eisner et al 2016; Van den Berg et al 1998).
The role of the AHR in mediating the toxic effects of planar hydrophobic contaminants has been well studied, however the endogenous role of the AHR is less clear [1]. Some endogenous and natural substances, including prostaglandin PGG2 and the tryptophan derivatives indole-3-carbinol, 6-formylindolo[3,2-b]carbazole (FICZ) and kynurenic acid can bind to and activate the AHR. [6][46][47][48][49] The AHR is thought to have important endogenous roles in reproduction, liver and heart development, cardiovascular function, immune function and cell cycle regulation [50][38][51][52][53][54][46][55][56][57] and activation of the AHR by DLCs may therefore adversely affect these processes.